Organism: Burkholderia ambifaria (strain MC40-6)

Sub-pathway: protein N(6)-(lipoyl)lysine from octanoyl-[acyl-carrier-protein]
Step 1 of 2: Octanoyltransferase, gene lipB (BamMC406_2800), UniProt B1YNM7, EC 2.3.1.181
  octanoyl-[ACP] + L-lysyl-[protein] = N(6)-octanoyl-L-lysyl-[protein] + holo-[ACP] + H(+) [RHEA:17665]
  Location: Cytoplasm
  Evidence for the pathway: by sequence model

Pathway: protein lipoylation via endogenous pathway (protein modification) in Burkholderia ambifaria (strain MC40-6).
